# (+)-delta-Cadinol
KEGG compound C22837
Also called: (1S,4R,4aS,8aR)-1,6-Dimethyl-4-(propan-2-yl)-1,2,3,4,4a,7,8,8a-octahydronaphthalen-1-ol; (+)-Torreyol

## Reactions
* trans,trans-Farnesyl diphosphate + H2O <=> (+)-delta-Cadinol + Diphosphate (R13226, EC 4.2.3.212)
